# UDPglucose:flavanone 7-O-beta-D-glucosyltransferase
KEGG reaction R02897

[Equation]
UDP-glucose + Naringenin <=> UDP + Naringenin 7-O-beta-D-glucoside

[Compounds]
- UDP (C00015, C9H14N2O12P2)
- UDP-glucose (C00029, C15H24N2O17P2)
- Naringenin (C00509, C15H12O5)
- Naringenin 7-O-beta-D-glucoside (C09099, C21H22O10)

[Substrate-product pairs]
- UDP / UDP-glucose (RC00005)
- Naringenin / Naringenin 7-O-beta-D-glucoside (RC00171)

[Pathways]
- Flavonoid biosynthesis (map00941)
- Metabolic pathways (map01100)

[Enzymes]
- flavanone 7-O-beta-glucosyltransferase (EC 2.4.1.185)

[Comment]
- flavanone 7-O-beta-glucosyltransferase

[Cross-references]
- RHEA: 65155
